bambia (ZFIN:ZDB-GENE-010416-1)
Organism: Danio rerio
Type: Gene Ontology causal activity model

Annotated activities:
- bambia acts causally upstream of or within dorsal/ventral pattern formation [mutant phenotype: PMID 11064421]
- bambia acts causally upstream of or within negative regulation of BMP signaling pathway [mutant phenotype: PMID 11064421]
- bambia acts causally upstream of or within platelet activation [mutant phenotype: PMID 19109564]
Other statements:
- bambia (located in plasma membrane) [sequence similarity: PMID 11064421]